Automatic matches of the figure's words to Homo sapiens gene names (unchecked): LTB, TNFSF13B, CD40, TNFRSF11A, MAP3K14, MAP4K4, CHUK, CUX1, NFKB2, OAS3, PMEL, SART3, TPX2, SND1, ASCC2, RELB, FKBP4, GTF2H4, PMPCB, PSIP1, H3P42

Caption: Non-canonical activation pathways. Receptor binding of LTβ, BAFF, CD40, and RANK initiate the non-canonical signaling pathway. TRAF proteins and other intracellular target molecules are recruited, eventually leading to the activation of NIK through an unknown mechanism. NIK contains binding domains that interact with TRAF2, TRAF3, TRAF5, and TRAF6, but the specific roles of TRAF and other proteins in the non-canonical pathway is still controversial. After NIK phosphorylation, IKKα phosphorylates p100, marking it for poly-ubiquitination and partial degradation by the SCFβ-TrCP complex and 26S proteasome. Partial degradation of p100 yields functional p52, which most commonly forms heterodimers with Rel-B and translocates to the nucleus to initiate gene transcription
Paper: Genomics of the NF-κB signaling pathway: hypothesized role in ovarian cancer. Kristin L. White, et al. Cancer Causes Control. ;22(5):785-801. PMC3119514, F4
Pathway figure: Non-canonical activation pathways
